Organism: Pseudomonas aeruginosa PAO1
Location: Cytoplasmic Membrane
General function: transmembrane transport

Gene Ontology:
Component: integral component of membrane
Process: transmembrane transport

Protein: probable major facilitator superfamily (MFS) transporter probable MFS transporter (PA2210)